KCNH6 (Homo sapiens): relations recorded in HumanCyc
These relations were computed from reaction records, so a cited paper may support only one of the underlying steps.

KCNH6 catalyses a step that follows the step catalysed by SLC24A1.
KCNH6 catalyses a step that precedes the step catalysed by SLC24A1.
KCNH6 controls transport of the chemical potassium(1+) [PMID 9023774, 9230439, 9452476, 9831708, 10025409, 10219239 and 51 more].